Alternate Carbon Metabolism in Geobacter metallireducens
Subsystem of Feist2014 - Geobacter metallireducens GS-15 metabolism (BioModels MODEL2204190002), a genome-scale metabolic model of Geobacter metallireducens. It holds 42 reactions and 39 genes.

reaction | equation | compartment | EC | gene rule | PMID
A5PISO: arabinose-5-phosphate isomerase | D-Ribulose 5-phosphate <-> D-Arabinose 5-phosphate | cytosol | 5.3.1.13 | Gmet_1278 | -
ALCD1: alcohol dehydrogenase (methanol) | Methanol + NAD+ <-> Formaldehyde + H+ + NADH | cytosol | 1.1.1.244 | Gmet_1053 | -
ALCD2x: alcohol dehydrogenase (ethanol) | Ethanol + NAD+ <-> Acetaldehyde + H+ + NADH | cytosol | 1.1.1.1 | Gmet_1046 or Gmet_1053 | -
ACAFDOR: acetaldehyde:ferredoxin oxidoreductase | Acetaldehyde + ferredoxin (oxidized form 4:2) + H2O -> Acetate + ferredoxin (reduced form 4:2) + 3 H+ | cytosol | - | Gmet_1045 | -
BUTAFDOR: butyraldehyde:ferredoxin oxidoreductase | Butanal + ferredoxin (oxidized form 4:2) + H2O <-> Butyrate (n-C4:0) + ferredoxin (reduced form 4:2) + 3 H+ | cytosol | - | Gmet_1045 | -
POR3b: pyruvate synthase | 2-Oxobutanoate + CoA + ferredoxin (oxidized form 4:2) <-> CO2 + ferredoxin (reduced form 4:2) + H+ + Propanoyl-CoA | cytosol | 1.2.7.2 | Gmet_1307 and Gmet_1308 and Gmet_1309 and Gmet_1306 | -
PPAAFDOR: propanal:ferredoxin oxidoreductase | ferredoxin (oxidized form 4:2) + H2O + Propanal <-> ferredoxin (reduced form 4:2) + 3 H+ + Propionate (n-C3:0) | cytosol | - | Gmet_1045 | -
VOR1b: 4-methyl-2-oxopentaoate dehydrogenase (ferredoxin) | 4-Methyl-2-oxopentanoate + CoA + ferredoxin (oxidized form 4:2) <-> CO2 + ferredoxin (reduced form 4:2) + H+ + Isovaleryl-CoA | cytosol | - | Gmet_1307 and Gmet_1308 and Gmet_1309 and Gmet_1306 | -
VOR2b: 3-methyl-2-oxobutanoate dehydrogenase (ferredoxin) | 3-Methyl-2-oxobutanoate + CoA + ferredoxin (oxidized form 4:2) <-> CO2 + ferredoxin (reduced form 4:2) + H+ + Isobutyryl-CoA | cytosol | - | Gmet_1307 and Gmet_1308 and Gmet_1309 and Gmet_1306 | -
VOR3b: 3-methyl-2-oxopentanoate dehydrogenase (ferredoxin) | (S)-3-Methyl-2-oxopentanoate + CoA + ferredoxin (oxidized form 4:2) <-> 2-Methylbutanoyl-CoA + CO2 + ferredoxin (reduced form 4:2) + H+ | cytosol | - | Gmet_1307 and Gmet_1308 and Gmet_1309 and Gmet_1306 | -
MBCOA: 3-Methylbutanoyl-CoA:(acceptor) 2,3-oxidoreductase | FAD + Isovaleryl-CoA <-> 3-Methylbut-2-enoyl-CoA + FADH2 | cytosol | 1.3.99.10 | Gmet_3289 | -
OCOAT2r: 3-oxoacid CoA-transferase (Succinyl-CoA: 3-methylbutanoate) | 3-Methylbutanoic acid + Succinyl-CoA <-> Isovaleryl-CoA + Succinate | cytosol | 2.8.3.5 | Gmet_2054 or Gmet_3294 or Gmet_3304 | -
MCITL2: methylisocitrate lyase | methylisocitrate <-> Pyruvate + Succinate | cytosol | 4.1.3.30 | Gmet_1122 | -
MCITS: 2-methylcitrate synthase | H2O + Oxaloacetate + Propanoyl-CoA -> 2-Methylcitrate + CoA + H+ | cytosol | 4.1.3.31 | Gmet_1124 | -
MCITD: 2-methylcitrate dehydratase | 2-Methylcitrate -> cis-2-Methylaconitate + H2O | cytosol | 4.2.1.79 | Gmet_1123 | -
MICITD: 2-methylisocitrate dehydratase | cis-2-Methylaconitate + H2O -> methylisocitrate | cytosol | 4.2.1.99 | Gmet_1016 or Gmet_1912 or Gmet_2763 | -
ALCD3: alcohol dehydrogenase (propanol) | NAD+ + Propanol <-> H+ + NADH + Propanal | cytosol | - | Gmet_1046 or Gmet_1053 | -
ALCD4: alcohol dehydrogenase (butanol) | butanol + NAD+ <-> Butanal + H+ + NADH | cytosol | 1.1.1, 1.1.1.- | Gmet_1046 or Gmet_1053 | -
GCALDD: Glycolaldehyde dehydrogenase | Glycolaldehyde + H2O + NAD+ -> Glycolate + 2 H+ + NADH | cytosol | 1.2.1.21 | - | -
GLYCTO3: Glycolate oxidase | Glycolate + Menaquinone 8 -> Glyoxylate + Menaquinol 8 | cytosol | - | Gmet_3245 and Gmet_3246 | -
GLYCLTDx: Glycolate dehydrogenase (NAD) | Glyoxylate + H+ + NADH -> Glycolate + NAD+ | cytosol | 1.1.1.26, 1.1.1.29, 1.1.1.79 | Gmet_3011 | -
GLYTA: glycine transaminase | L-Glutamate + Glyoxylate <-> 2-Oxoglutarate + Glycine | cytosol | 2.6.1.4, 2.6.1.44 | Gmet_3173 | -
GUI1: glucuronate isomerase (D-glucuronate) | D-Glucuronate <-> D-Fructuronate | cytosol | 5.3.1.12 | Gmet_0451 | -
GUI2: glucuronate isomerase (D-galacturonate) | D-Galacturonate <-> D-Tagaturonate | cytosol | 5.3.1.12 | Gmet_0451 | -
HEX4: hexokinase (D-mannose:ATP) | ATP + D-Mannose -> ADP + H+ + D-Mannose 6-phosphate | cytosol | 2.7.1.7 | Gmet_2805 | -
HEX7: hexokinase (D-fructose:ATP) | ATP + D-Fructose -> ADP + D-Fructose 6-phosphate + H+ | cytosol | 2.7.1.1 | Gmet_2805 | -
UDPG4E: UDPglucose 4-epimerase | UDPglucose <-> UDPgalactose | cytosol | 5.1.3.2 | Gmet_2329 or Gmet_1486 | -
UGLT: UDPglucose--hexose-1-phosphate uridylyltransferase | alpha-D-Galactose 1-phosphate + UDPglucose <-> D-Glucose 1-phosphate + UDPgalactose | cytosol | 2.7.7.12 | Gmet_3176 | -
VCOAD: acyl-CoA dehydrogenase (pentanoyl-CoA) | FAD + Pentanoyl-CoA <-> FADH2 + Pent-2-enoyl-CoA | cytosol | 1.3.99.2 | Gmet_1715 or Gmet_2199 or Gmet_3306 or Gmet_2270 or Gmet_2211 or Gmet_3307 or Gmet_1710 or Gmet_2198 | -
AMALT1: Amylomaltase (maltotriose) | Maltose + Maltotriose -> D-Glucose + Maltotetraose | cytosol | 2.4.1.25 | Gmet_2391 | -
AMALT2: Amylomaltase (maltotetraose) | Maltose + Maltotetraose -> D-Glucose + Maltopentaose | cytosol | 2.4.1.25 | Gmet_2391 | -
AMALT3: Amylomaltase (maltopentaose) | Maltose + Maltopentaose -> D-Glucose + Maltohexaose | cytosol | 2.4.1.25 | Gmet_2391 | -
AMALT4: Amylomaltase (maltohexaose) | Maltose + Maltohexaose -> D-Glucose + Maltoheptaose | cytosol | 2.4.1.25 | Gmet_2391 | -
MOTS4: maltooligosyltrehalose synthase (maltoheptaose) | Maltoheptaose -> maltopentaosyltrehalose | cytosol | - | Gmet_3468 | -
MOTH4: maltooligosyltrehalose trehalohydrolase (maltopentaosyltrehalose) | H2O + maltopentaosyltrehalose -> Maltopentaose + Trehalose | cytosol | - | Gmet_3467 | -
MOTS2: maltooligosyltrehalose synthase (maltopentaose) | Maltopentaose -> maltotriosyltrehalose | cytosol | - | Gmet_3468 | -
MOTH2: maltooligosyltrehalose trehalohydrolase (maltotriosyltrehalose) | H2O + maltotriosyltrehalose -> Maltotriose + Trehalose | cytosol | - | Gmet_3467 | -
MTI: maltose trehalose isomerase | Trehalose <-> Maltose | cytosol | 5.4.99.6 | Gmet_3469 | -
MOTS3: maltooligosyltrehalose synthase (maltohexaose) | Maltohexaose -> maltotetraosyltrehalose | cytosol | - | Gmet_3468 | -
MOTH3: maltooligosyltrehalose trehalohydrolase (maltotetraosyltrehalose) | H2O + maltotetraosyltrehalose -> Maltotetraose + Trehalose | cytosol | - | Gmet_3467 | -
MOTS1: maltooligosyltrehalose synthase (maltotetraose) | Maltotetraose -> maltosyltrehalose | cytosol | - | Gmet_3468 | -
MOTH1: maltooligosyltrehalose trehalohydrolase (maltosyltrehalose) | H2O + maltosyltrehalose -> Maltose + Trehalose | cytosol | - | Gmet_3467 | -